Operon: ldh to lctP operon
Species: Bacillus subtilis 168
Database: SubtiWiki

Genes in order:
1. ldh (BSU_03050): L-lactate dehydrogenase
2. lctP (BSU_03060): L-lactate permease

Repressed by: rex
Sigma factor: sigA
